Drug: Contezolid (USAN/INN)
KEGG drug D11297

Properties
* Formula: C18H15F3N4O4
* Exact mass: 408.1045
* Mol weight: 408.33

Efficacy
* Antibacterial (tuberculostatic)

Class
* Antibacterial
* DG01789  Oxazolidinone antibiotic

Classification
* Drug groups > Antibacterial > DG01789  Oxazolidinone antibiotic > DG02969  Contezolid
* Antimicrobials > Antibacterials > Protein biosynthesis inhibitor > Oxazolidinone

Comment
* Oxazolidinones
* Chemical structure group: DG02969

Cross-references
* CAS: 1112968-42-9
* PubChem: 384585275
* PDB-CCD: ZC0[PDBj]
